Pathway figure: Administration of pamidronate after burn injury through preventing bone resorption hypothetically reduces the release of the TGFB family members from the bone
Paper: Molecular Mechanisms Responsible for the Rescue Effects of Pamidronate on Muscle Atrophy in Pediatric Burn Patients. Fabrizio Pin, et al. Front Endocrinol (Lausanne). 2019;10:543. PMC6692456, F5
Possible Homo sapiens genes, matched automatically to the figure's text: TGFB3, TGFB2, TGFB1

Caption: Administration of pamidronate after burn injury through preventing bone resorption hypothetically reduces the release of the TGFβ family members from the bone. The reduction of TGFβ family members seems to be responsible for the partial rescue of myotube atrophy. This signaling appears to be due to the reactivation of the anabolic AKT/mTOR pathway and the reduction of the catabolic ubiquitin-dependent pathway.
